Biotransformation rule bt0385: disubstituted Carbonate -> Aryl/alkyl 1-ol + Aryl/alkyl 1-ol (EAWAG-BBD)

Aerobic Likelihood: Likely
EAWAG-BBD Reaction(s):
Not found
Comments:
Based on Andreoni et al., 1990.